3-Oxohexanoic acid
KEGG compound C02122
Also called: 3-Oxohexanoate

## Properties
Formula: C6H10O3
Exact mass: 130.0630
Mol weight: 130.14

## Classification
Lipids > FA  Fatty acyls > FA01 Fatty Acids and Conjugates > FA0106 Oxo fatty acids

## Cross-references
PubChem: 5201
ChEBI: 28422 37030
LIPIDMAPS: LMFA01060008
NIKKAJI: J206.094I
